Reaction: glycyl-L-glutamine (MNXM1370107) [side 1] + H(+) (MNXM1) [side 1] + ADP (MNXM40333) [side 1] + phosphate (MNXM9) [side 1] = glycyl-L-glutamine (MNXM1370107) [side 2] + ATP (MNXM3) [side 1] + H2O (WATER) [side 1]
Mass and charge balanced. Transport between compartments.

The same reaction in each source database:
- ModelSEED: H2O [inside] + ATP [inside] + Gly-Gln [outside] = ADP [inside] + Phosphate [inside] + H+ [inside] + Gly-Gln [inside]
- VMH: Water [cytosol] + ATP [cytosol] + Glycyl-L-glutamine [extracellular] => h [cytosol] + ADP [cytosol] + hydrogenphosphate [cytosol] + Glycyl-L-glutamine [cytosol]
- VMH: Water [cytosol] + ATP [cytosol] + Glycyl-L-glutamine [periplasm] => h [cytosol] + ADP [cytosol] + hydrogenphosphate [cytosol] + Glycyl-L-glutamine [cytosol]

Names: oligopeptide-transporting ATPase; 3.6.3.23-RXN.ce.metaexp.CPD-13394_CPD-13394; ATP phosphohydrolase (oligopeptide-importing); Dipeptide transport via ABC system (gly-gln); oligopeptide permease
EC numbers: 3.6.3.23 (Transferred entry: 7.4.2.6); 3.A.1.5.-
Source identifiers: ModelSEED rxn05547, VMH GLYGLNabc, VMH GLYGLNabcpp
MetaNetX MNXR198944
